Reaction: Juvenile hormone III <=> 12-trans-Hydroxy juvenile hormone III
KEGG reaction R08155

Equation:
Juvenile hormone III <=> 12-trans-Hydroxy juvenile hormone III

Compounds:
  Juvenile hormone III (C09694, C16H26O3)
  12-trans-Hydroxy juvenile hormone III (C16508, C16H26O4)

Substrate-product pairs:
  Juvenile hormone III / 12-trans-Hydroxy juvenile hormone III (RC00257)

Pathways:
  Insect hormone biosynthesis (map00981)

Orthologs:
  sesquiterpenoid omega-hydroxylase (CYP4C7, K15826)

Comment:
  CYP4C7: sesquiterpenoid omega-hydroxylase
